B3galt1, UDP-Gal:betaGlcNAc beta 1,3-galactosyltransferase, polypeptide 1 (Mus musculus)
============================================================

Lipid-related gene in the LIPID MAPS Proteome Database (LMP004969). Gene ID 26877. UniProt O54904.

Synonyms: beta3Gal-T1
Alternate names: beta-1,3-galactosyltransferase 1; beta-1,3-GalTase 1; UDP-galactose:beta-N-acetylglucosamine beta1, 3-galactosyltransferase 1
Map Location: 2 2 C3
EC Number: 2.4.1.-
Cofactor: Name=Mn(2+); Xref=ChEBI:CHEBI:29035; Evidence={ECO:0000269 PubMed:9417047};
Function: Beta-1,3-galactosyltransferase that transfers galactose from UDP-galactose to substrates with a terminal beta-N- acetylglucosamine (beta-GlcNAc) residue. Involved in the biosynthesis of the carbohydrate moieties of glycolipids and glycoproteins. {ECO:0000269 PubMed:9417047}.
Pathway: Protein modification; protein glycosylation.
Similarity: Belongs to the glycosyltransferase 31 family. {ECO:0000305}.
Subcellular Location: Golgi apparatus membrane {ECO:0000305}; Single-pass type II membrane protein {ECO:0000305}.
Tissue Specificity: Ubiquitous. {ECO:0000269 PubMed:9417047}.
KEGG pathways: Glycosphingolipid biosynthesis - lacto and neolacto series; Glycosphingolipid biosynthesis, lacto-series, LacCer => Lc4Cer; Metabolic pathways
GO function: UDP-galactose:beta-N-acetylglucosamine beta-1,3-galactosyltransferase activity (IDA)
GO process: oligosaccharide biosynthetic process (IDA); protein glycosylation (IEA)
GO component: Golgi membrane (IDA); integral component of membrane (IEA)
Domains: Glycosyl transferase, family 31; Nucleotide-diphospho-sugar transferases